Caption: Model of ER stress-dependent autophagy activation in Pi-deprived root tips. Pi deprivation causes cell type-specific Fe accumulation in the apoplast of root tips, which triggers ROS formation. There is deposition of callose and pectin polymers in cell walls, followed by the inhibition of cell-to-cell communication and RAM maintenance (; ). These processes are governed by the root cell type-specific expression domain of LPR1 (), which encodes a cell wall-targeted ferroxidase (). PDR2, the ER-resident AtP5A, functions in ER stress response (; ; ) and is thought to restrict LPR1 secretion or LPR1 activity in the apoplast (). Thus, the PDR2-LPR1 module links local root Pi sensing to ER stress response (or UPR) and associated autophagy stimulation, which is augmented by loss of PDR2, but is prevented by loss of LPR1 function. ER stress-associated autophagy activation is largely dependent on IRE1b and, to a minor extent, on IRE1a, which are both ER stress transducers (; ; ). Phi supplementation or Fe omission, as well as chemical (PBA) and molecular (BiP) chaperones, suppress autophagy under Pi starvation and restore RAM activity. These data suggest that Pi deprivation activates autophagy in root tips as a consequence of Pi sensing and inherently associated ER stress (dotted arrows) rather than a means for Pi recycling. Unlike ER stress-induced autophagy, activation of autophagy by C, N, or S starvation is mediated by a TOR-dependent regulatory pathway (). Experimental ER stress-inducing conditions/agents: heat exposure. TM, tunicamycin; DTT, dithiothreitol. Molecular/chemical chaperones: BiP, binding protein (overexpression); PBA, 4-phenylbutyrate.
Paper: The Local Phosphate Deficiency Response Activates Endoplasmic Reticulum Stress-Dependent Autophagy. Christin Naumann, et al. Plant Physiol. 2019 Feb;179(2):460-476. PMC6426416, F10
Pathway figure: Model of ER stress-dependent autophagy activation in Pi-deprived root tips
